Vistamycin (cpd01214) in ModelSEED biochemistry

formula C17H38N4O10, charge 4, mass 458.0; SMILES [NH3+]C[C@H]1O[C@H](O[C@H]2[C@H](O[C@@H]3O[C@H](CO)[C@@H](O)[C@H]3O)[C@@H](O)[C@H]([NH3+])C[C@@H]2[NH3+])[C@H]([NH3+])[C@@H](O)[C@@H]1O; InChIKey NSKGQURZWSPSBC-VVPCINPTSA-R

Synonyms: (1R,2R,3S,4R,6S)-4,6-diazaniumyl-3-hydroxy-2-(beta-D-ribofuranosyloxy)cyclohexyl 2,6-diazaniumyl-2,6-dideoxy-alpha-D-glucopyranoside; Ribostamycin; SF-733; ribostamycin; ribostamycin(4+)

KEGG C01759; MetaCyc CPD-14143; ChEBI 65028

Formed in:
- H2O + 5''-Phosphoribostamycin => Phosphate + Vistamycin (rxn15853, EC 3.1.3.-, 3.1.3.88)
- H2O [inside] + ATP [inside] + Vistamycin [inside] => ADP [inside] + Phosphate [inside] + H+ [inside] + Vistamycin [outside] (rxn18797, EC 3.6.3.44)
Consumed in:
- UDP-N-acetylglucosamine + Vistamycin <=> UDP + H+ + 2'''-N-Acetyl-6'''-deamino-6'''-hydroxyneomycin C (rxn15854, EC 2.4.1.-, 2.4.1.285)
- Vistamycin + gamma-L-Glutamyl-4-amino-2-hydroxybutyryl-ACP <=> 4 H+ + ACP + gamma-L-Glutamyl-butirosin B (rxn15863, EC 2.3.2.-, 2.3.2.19)
- Vistamycin + 2-H-4-G-glutamylamino-butanoyl-BtrI <=> H+ + gamma-L-Glutamyl-butirosin B + BtrI-Acyl-Carrier-Proteins (rxn23477, EC 2.3.2.-, 2.3.2.19)
- Vistamycin + 4-(gamma-L-glutamylamino)-(2S)-2-hydroxybutanoyl-[BtrI ACP] <=> H+ + gamma-L-Glutamyl-butirosin B + holo-[BtrI ACP] (rxn53607)